Reaction: sodium formate (MNXM161144) [side 1] = sodium formate (MNXM161144) [side 2]
Mass and charge balanced. Transport between compartments.
Compounds:
- sodium formate (MNXM161144; chebi:62965), CHNaO2, charge 0, SMILES [H]C(=O)[O-].[Na+]

The same reaction in each source database:
- ModelSEED: Sodium Formate [inside] = Sodium Formate [outside]

Names: TrnRxn_cpd30639

Source identifiers: ModelSEED rxn39166
MetaNetX MNXR182773
